tabtoxinine-beta-lactam (cpd34763) in ModelSEED biochemistry

formula C7H12N2O4, charge 0, mass 188.183; SMILES [NH3+][C@@H](CC[C@]1(O)CNC1=O)C(=O)[O-]; InChIKey BSUXZTMOMIFYBF-FFWSUHOLSA-N

MetaCyc CPD-20754

Formed in:
- H2O + beta-tabtoxin <=> L-Threonine + tabtoxinine-beta-lactam (rxn47716)
Consumed in:
- Acetyl-CoA + tabtoxinine-beta-lactam <=> CoA + H+ + N-acetyl-tabtoxinine-beta-lactam (rxn44104)
- tabtoxinine-beta-lactam <=> (2S,5S)-5-(aminomethyl)-5-hydroxy-6-oxopiperidine-2-carboxylate (rxn44839)
- ATP + L-Threonine + tabtoxinine-beta-lactam <=> PPi + AMP + H+ + beta-tabtoxin (rxn47904)
- tabtoxinine-beta-lactam => tetrahydrodipicolinate (rxn48531)